Reaction: 1-16:0-2-18:2-digalactosyldiacylglycerol (MNXM13868) = 1-16:0-2-18:3-digalactosyldiacylglycerol (MNXM13869)
Not balanced or not checked.
Compounds:
- 1-16:0-2-18:2-digalactosyldiacylglycerol (MNXM13868; metacycM:CPD-8163), C49H88O15, charge 0, SMILES CCCCC/C=C\C/C=C\CCCCCCCC(=O)O[C@H](COC(=O)CCCCCCCCCCCCCCC)CO[C@@H]1O[C@H](CO[C@@H]2O[C@H](CO)[C@H](O)[C@H](O)[C@H]2O)[C@H](O)[C@H](O)[C@H]1O
- 1-16:0-2-18:3-digalactosyldiacylglycerol (MNXM13869; metacycM:CPD-8164), C49H86O15, charge 0, SMILES CC/C=C\C/C=C\C/C=C\CCCCCCCC(=O)O[C@H](COC(=O)CCCCCCCCCCCCCCC)CO[C@@H]1O[C@H](CO[C@@H]2O[C@H](CO)[C@H](O)[C@H](O)[C@H]2O)[C@H](O)[C@H](O)[C@H]1O

The same reaction in each source database:
- ModelSEED: 1-16:0-2-18:2-digalactosyldiacylglycerol = 2 H+ + 1-16:0-2-18:3-digalactosyldiacylglycerol

Names: RXN-8365.c; RXN-8365.d
EC numbers: 1.14.99.-
Source identifiers: ModelSEED rxn24863, ModelSEED rxn24864
MetaNetX MNXR177202
